MNXR103610: RE2112

Reaction: cholate + NADP(+) + H2O = H(+) + O2 + deoxycholate + NADPH
Mass and charge balanced.
Compounds:
- cholate (MNXM1371683; chebi:29747), C24H39O5, charge -1, SMILES C[C@H](CCC(=O)[O-])[C@H]1CC[C@H]2[C@@H]3[C@H](O)C[C@@H]4C[C@H](O)CC[C@]4(C)[C@H]3C[C@H](O)[C@]12C
- NADP(+) (MNXM5; chebi:58349), C21H25N7O17P3, charge -3, SMILES NC(=O)C1=CC=C[N+]([C@@H]2O[C@H](COP(=O)([O-])OP(=O)([O-])OC[C@H]3O[C@@H](N4C=NC5=C4N=CN=C5N)[C@H](OP(=O)([O-])[O-])[C@@H]3O)[C@@H](O)[C@H]2O)=C1
- H2O (WATER; mnx:WATER), H2O, charge 0, SMILES [H]O[H]
- H(+) (MNXM1; mnx:PROTON), H, charge 1, SMILES [H+]
- O2 (MNXM735438; chebi:15379), O2, charge 0, SMILES O=O
- deoxycholate (MNXM738432; chebi:23614), C24H39O4, charge -1, SMILES C[C@H](CCC(=O)[O-])[C@H]1CC[C@H]2[C@@H]3CC[C@@H]4C[C@H](O)CC[C@]4(C)[C@H]3C[C@H](O)[C@]12C
- NADPH (MNXM738702; chebi:57783), C21H26N7O17P3, charge -4, SMILES NC(=O)C1=CN([C@@H]2O[C@H](COP(=O)([O-])OP(=O)([O-])OC[C@H]3O[C@@H](N4C=NC5=C4N=CN=C5N)[C@H](OP(=O)([O-])[O-])[C@@H]3O)[C@@H](O)[C@H]2O)C=CC1

The same reaction in each source database:
- BiGG RE2112C (RE2112): H+ + Nicotinamide adenine dinucleotide phosphate - reduced + O2 O2 + Deoxycholate = H2O H2O + Nicotinamide adenine dinucleotide phosphate + Cholate c
- BiGG RE2112R: H+ + Nicotinamide adenine dinucleotide phosphate - reduced + O2 O2 + Deoxycholate = H2O H2O + Nicotinamide adenine dinucleotide phosphate + Cholate c
- VMH RE2112C: Water + Nicotinamide adenine dinucleotide phosphate + Cholate => O2 + h + Nicotinamide adenine dinucleotide phosphate - reduced + deoxycholic acid
- VMH RE2112R: Water + Nicotinamide adenine dinucleotide phosphate + Cholate => O2 + h + Nicotinamide adenine dinucleotide phosphate - reduced + deoxycholic acid
